A KEGG ortholog group

## Functional classification
  KEGG Orthology (KO) > Brite Hierarchies > Protein families: metabolism > Cytochrome P450
  Cytochrome P450 > Cytochrome P450, animal type > CYP10 family

Name of this ortholog: cytochrome P450 family 10
KEGG ortholog K17088
Symbol: CYP10

## References
  Teunissen Y et al. Molecular cloning of a cDNA encoding a member of a novel cytochrome P450 family in the mollusc Lymnaea stagnalis. J Biochem 112:249-52 (1992) PMID:1400265
